DN200434: An Inverse Agonist of Estrogen Related Receptor Gamma Enhances Na+/I- symporter Function through Mitogen-Activated Protein Kinase Signaling in Radioiodine-Refractory Papillary Thyroid Cancer Cells
DN200434: An Inverse Agonist of Estrogen Related Receptor Gamma Enhances Na+/I- symporter Function through Mitogen-Activated Protein Kinase Signaling in Radioiodine-Refractory Papillary Thyroid Cancer Cells. Vijaya Sarangthem, et al. Asian Pac J Cancer Prev. 2025;26(11). PMC12927511, F8

Enhanced Proposed Mechanism of DN200434-Induced Modulation of NIS Function in RIA Refractory PTC Cells through MAP Kinase Pathway
